Organism: Arabidopsis thaliana
Source: iPTMnet
Note: the organism is that of the substrates

Substrates (phosphorylation sites) (1):
- CBL2 (calcineurin B-like protein 2): S216 (UniProt); PMID 21685179

Enzyme: CIPK14
